# phosphatidate cytidylyltransferase
KEGG ortholog K00981
Symbol: CDS1, CDS2, cdsA
EC: 2.7.7.41

Reactions catalysed
CTP + Phosphatidate <=> Diphosphate + CDP-diacylglycerol (R01799)

Pathways
Glycerophospholipid metabolism (map00564)
Metabolic pathways (map01100)
Biosynthesis of secondary metabolites (map01110)
Phosphatidylinositol signaling system (map04070)

Modules
Phosphatidylethanolamine (PE) biosynthesis, PA => PS => PE (M00093)

Functional classification
Enzymes > 2. Transferases > 2.7  Transferring phosphorus-containing groups > 2.7.7  Nucleotidyltransferases > 2.7.7.41  phosphatidate cytidylyltransferase

Genes in model organisms
Homo sapiens (human): CDS1, CDS2
Mus musculus (house mouse): Cds2, Cds1
Drosophila melanogaster (fruit fly): Cds
Caenorhabditis elegans (nematode): cdgs-1
Saccharomyces cerevisiae (budding yeast): CDS1
Arabidopsis thaliana (thale cress): CDS1, CDS4, CDS5, CDS2, AT4G26770
Escherichia coli K-12 MG1655: cdsA, ynbB
Bacillus subtilis subsp. subtilis 168: cdsA
Rattus norvegicus (rat): Cds2, Cds1
Danio rerio (zebrafish): cds1, cds2
Schizosaccharomyces pombe (fission yeast): bbl1
Oryza sativa japonica (Japanese rice): 4325310, 4328160, 4348326
Mycobacterium tuberculosis H37Rv: cdsA
Pseudomonas aeruginosa PAO1: PA2536, cdsA
Synechocystis sp. PCC 6803: cdsA

Cross-references
COG: COG0575
GO: 0004605

References
Kopka J et al. Complementary DNAs encoding eukaryotic-type cytidine-5'-diphosphate-diacylglycerol synthases of two plant species. Plant Physiol 113:997-1002 (1997) PMID:9085581
